aspartate ammonia-lyase (Fumarate hydratase, mitochondrial, FUM1, UniProt P08417)

Organism: Saccharomyces cerevisiae S288C
EC: 4.2.1.2
Copies in the complex: 4

Reactions catalysed:
L-Aspartic acid => Fumaric acid + Ammonia